TAF1B: innate immunity interactions
Curated in InnateDB. Organism: Homo sapiens.

- APP physically associates with TAF1B (physical association). protein array, PMID 21832049